Protein complexes predicted from mass spectrometry experiments, hu.MAP 3.0, confidence level 6 of 6 (1 is the highest)
Organism: Homo sapiens
Each line gives the genes, then the name.

E2F8, ANXA5, OR1M1 -> Complex 14084.1
GFRA3, CST3 -> Complex 14085.1
LZTS3, DYRK1A, C10orf71, KNDC1, LPIN2, DYRK1B, RAD54L2 -> Complex 14086.1
WDTC1, SERPINB11, PLA2G12A, ETNK1 -> Complex 14087.1
CACNA1H, JAGN1, POPDC1, TMEM175, TTYH1, DNAJC4, ANO10, CCDC167, HCN3, UTS2R, HCN2, ATP11B, HCN4, DAGLA -> Complex 14088.1
RNF43, SCYL1 -> Complex 14089.1
ZBED1, DHRSX, GDAP2 -> Complex 14090.1
SDHAF1, PLA2G1B, KLHL22, SCARF2, CLCC1 -> Complex 14091.1
GADD45G, MAP3K4 -> Complex 14092.1
ECI2, ZNF451 -> Complex 14093.1
ZBTB43, LMO1, MN1, LSAMP, UBE3D, LMO3, DNAAF2, CPSF3 -> Complex 14094.1
SGCE, UNC5C, TACSTD2, ITPK1, SLC45A4, CYP8B1 -> Complex 14095.1
GSTT1, CIDEC, MYLK2, LRP2BP -> Complex 14096.1
DCDC2B, FAT4, FAT3 -> Complex 14097.1
SAMD4B, SAMD4A -> Complex 14098.1
HOXC8, ACBD6 -> Complex 14099.1
NUTF2, TAGLN -> Complex 14100.1
TST, COA6, TMEM184A -> Complex 14101.1
DOK2, PLCG1, RGPD4, IQCF1, FN3K -> Complex 14102.1
BTN1A1, PHOSPHO1, RNPEPL1, DKK4 -> Complex 14103.1
CIB2, TMC1, PARD3B, MYO10 -> Complex 14104.1
PSAP, CTSO, PGLYRP3 -> Complex 14105.1
MAP7, PROSER1, TEP1 -> Complex 14106.1
SAC3D1, CACNA2D1, GPIHBP1, PRSS33, CTHRC1 -> Complex 14107.1
BMPR1B, BIRC5, LAMTOR5, LAMTOR4, RRAGB, LAMTOR1, RRAGA, KDF1, SLC38A9, RRAGC, RRAGD, LAMTOR3, LAMTOR2 -> Complex 14108.1
SMAD1, SMAD5, SMURF2, SP110, SMURF1 -> Complex 14109.1
POU3F1, SELENOM, ASPN, SSU72 -> Complex 14110.1
MSH3, EMX2, QNG1 -> Complex 14111.1
MSH5, PDE5A, PLSCR3, AIPL1 -> Complex 14112.1
SLC37A4, CELA3B, CELA3A, SLC5A1 -> Complex 14113.1
KLHL2, UPRT, WNK3, TRIM8, CCDC8, UCK1, UCKL1 -> Complex 14114.1
TRIM49, MBL2, FBXO11, SCML4, MYLK2 -> Complex 14115.1
P01848, ITPK1, TAF7, ROBO1 -> Complex 14116.1
YJEFN3, ZBTB16, CORO6, EID2, EID2B, PHAF1, BCAS3, MAGEE1, BCL2L10, WIPI2 -> Complex 14117.1
SACK1G, CS, MYCBP2, FBXO45, IGFBP4, HDAC4, INHBE, TP53BP2, SPRYD3, RASSF8, PARD3, HDAC7, FBXW7, PRR36, IRS2, HEY1, FAM169A -> Complex 14118.1
GLRB, TMEM17, TMEM219, TCTN2, B9D2, TMEM231, CNNM1, MKS1, CC2D2A, POMT2, B9D1 -> Complex 14119.1
PAX3, ZNF528, SPIN4, SPIN3, ZNF324B, YRDC, SPIN2B, SPINDOC, CGGBP1, SPIN1 -> Complex 14120.1
ATXN1L, P13236, SPINK2, TGM2, GCHFR, DCAF15, DMAC2L -> Complex 14121.1
GRP, KDM8, CSTL1 -> Complex 14122.1
CLGN, NDST3, TPSB2, KCTD13, LMF1, GAL3ST2, NDST4 -> Complex 14123.1
